Subunit: ARRDC3
Organism: Homo sapiens

Complexes listed under this subunit:
1. ARRDC3 x2 [PDB; PDB:4r7x]